Pathway figure: Schematic representation of the regulatory interactions between inflammation and dystrophic muscle cells that are influenced by Klotho
Paper: Macrophages escape Klotho gene silencing in the mdx mouse model of Duchenne muscular dystrophy and promote muscle growth and increase satellite cell numbers through a Klotho-mediated pathway. Michelle Wehling-Henricks, et al. Hum Mol Genet. 2018 Jan 1;27(1):14-29. PMC5886268, F8
Text mining of the figure suggests these Homo sapiens genes: IFNA1, TNF, IL4

Caption: Schematic representation of the regulatory interactions between inflammation and dystrophic muscle cells that are influenced by Klotho. Direct action of pro-inflammatory cytokines on muscle cells reduces Klotho expression (present investigation) which contributes to loss of satellite cells in aging, dystrophic muscle.
